Relations of Homo sapiens 1-phosphatidyl-1D-myo-inositol 3,4-bisphosphate in HumanCyc, through Pathway Commons
These relations were computed from reaction records, so a cited paper may support only one of the underlying steps.

1-phosphatidyl-1D-myo-inositol 3,4-bisphosphate is produced from 1-phosphatidyl-1D-myo-inositol 3-phosphate.